1,1,1-trichloroethane
Mus musculus, Comparative Toxicogenomics Database, MeSH C024566

1,1,1-trichloroethane results in increased expression of mRNA:
- Abca12, Adam1b, Adgrd1, Ckap5, D9Wsu74e, Entr1, Etv1, Exosc10, Gatad2a, Gjb3, Hmox1, Hprt1, Igsf5, Kif24, Ldb2, Lgmn, Lrfn4, Mboat4, Mpi, Mtch1, Ndfip1, Ntaq1, Pirt, Rab11fip3, Rab5c, Selenot, Slc29a1, Snx32, Sri, Ss18, Ss18l1, Stip1, Tmc5, Tnfrsf14, Tnfrsf23, Triqk, Vps16, Wfdc21, Zkscan4 (PMID 25270620)

1,1,1-trichloroethane results in decreased expression of mRNA:
- Alg2, Cmtr2, Cpd, Cxcl3, D0Kist5, D2Ertd295e, Fat3, Fmnl3, Fxyd7, Gadl1, Gfra1, Gna12, Kcnv2, Kremen1, Mgme1, Mmp19, Mob3c, Mocs2, Neto1, Oprm1, Pfpl, Relb, Rp1, Syt2, Tubb2a-ps2, Vps39 (PMID 25270620)

Interactions in context:
- 1,1,1-trichloroethane promotes the reaction [Serotonin results in increased activity of HTR3A protein] (PMID 12681521)
